Relations of Homo sapiens MAD2L1BP in Comparative Toxicogenomics Database, through Pathway Commons
Gene-to-gene relations here were derived automatically, often by joining two papers through a shared chemical. They need not mean that one gene acts on the other.

MAD2L1BP has its state changed by AQP7 [PMID 11972053, 32406909]; AQP9 [PMID 11972053, 19341753, 32406909]; AS3MT [PMID 28537708, 32406909]; CTSL [PMID 23968587, 32406909]; GSTO1 [PMID 16930657, 32406909]; PNP [PMID 12928150, 19248796, 32406909]; SLCO1B1 [PMID 16479312, 32406909].
MAD2L1BP is affected by Copper [PMID 24690739]; Delta(9)-tetrahydrocannabinol [PMID 29691375]; N(alpha)-methyl-L-tryptophan [PMID 31054353]; N,N,N',N'-tetrakis(2-pyridylmethyl)ethylenediamine [PMID 12756304]; Resveratrol [PMID 12002526, 23557933]; Zinc deficiency [PMID 18593933]; all-trans-retinoic acid [PMID 33167477]; aristolochic acid A [PMID 33212167]; arsenite(3-) [PMID 32406909]; copper(II) chloride [PMID 17211630]; cyclosporin A [PMID 25562108]; cylindrospermopsin [PMID 24921660]; disulfiram [PMID 24690739]; methotrexate [PMID 24449571].
MAD2L1BP is in a complex with G3BP1.